BCR-ABL functioning in the presence and absence of Hsp90 inhibitors
Hsp90 Inhibitors for the Treatment of Chronic Myeloid Leukemia. Kalubai Vari Khajapeer, et al. Leuk Res Treatment. 2015;2015:757694. PMC4681826, F4

BCR-ABL functioning in the presence and absence of Hsp90 inhibitors. (a) In CML cells, Hsp90 levels are elevated. Hence oncoprotein BCR-ABL binds to Hsp90 for stabilization and maturation. Hence, stabilized BCR-ABL then activates many signaling pathways leading to CML cells survival, progression, and malignancy. (b) Blocking Hsp90 chaperone activity by employing Hsp90 inhibitors results in BCR-ABL degradation via ubiquitin proteasome pathway.

Text mining of the figure suggests these Homo sapiens genes: MTTP, HSP90AA1, WDTC1, BCR
